# zeatin O-beta-D-xylosyltransferase
EC 2.4.2.40
Class: Transferases > Glycosyltransferases > Pentosyltransferases
Systematic name: UDP-D-xylose:zeatin O-beta-D-xylosyltransferase
Also called: uridine diphosphoxylose-zeatin xylosyltransferase; zeatin O-xylosyltransferase

Reaction:
UDP-D-xylose + zeatin = UDP + O-beta-D-xylosylzeatin

Reactions in KEGG:
UDP-D-xylose + Zeatin <=> UDP + O-beta-D-Xylosylzeatin (R02119)

Substrates:
UDP-D-xylose; zeatin

Products:
UDP; O-beta-D-xylosylzeatin

Pathways:
Zeatin biosynthesis (map00908)
Biosynthesis of secondary metabolites (map01110)

Comment:
Does not act on UDP-glucose (cf. EC 2.4.1.103 alizarin 2-beta-glucosyltransferase).

Orthologs:
zeatin O-xylosyltransferase (ZOX1, K13494)

History:
EC 2.4.2.40 created 1992 as EC 2.4.1.204, transferred 2003 to EC 2.4.2.40

References:
Turner JE et al. Isolation and partial purification of an enzyme catalyzing the formation of O-xylosylzeatin in Phaseolus vulgaris embryos. Proc Natl Acad Sci U S A 84:3714-3717 (1987) PMID:16593839
